One subsystem of iEC55989_1330, a genome-scale metabolic model of Escherichia coli 55989: 2 reactions and 4 genes.

1. 6 aminopenicillanic acid transport via outer membrane porin
   6 Aminopenicillanic acid [extracellular space] ⇌ 6 Aminopenicillanic acid [periplasm]
   Genes: phoE or ompF or ompN or ompC
   MetaNetX MNXR95094

2. Penicillin transport via outer membrane porin
   Penicillin G [extracellular space] ⇌ Penicillin G [periplasm]
   Genes: phoE or ompF or ompN or ompC
   MetaNetX MNXR102484

Subsystem: penicillin breakdown